DNA-PK-Ku antigen complex

Organism: Homo sapiens

Subunits:
DNA-dependent protein kinase catalytic subunit (PRKDC, UniProt P78527), EC 2.7.11.1. Serine/threonine-protein kinase that acts as a molecular sensor for DNA damage. Involved in DNA nonhomologous end joining (NHEJ) required for double-strand break (DSB) repair and V(D)J recombination. Must be bound to DNA to express its catalytic properties. Promotes processing of hairpin DNA structures in V(D)J recombination by activation of the hairpin endonuclease artemis (DCLRE1C). The assembly of the DNA-PK complex at DNA ends is also required for the NHEJ ligation step. Required to protect and align broken ends of DNA. May also act as a scaffold protein to aid the localization of DNA repair proteins to the site of damage. Found at the ends of chromosomes, suggesting a further role in the maintenance of telomeric stability and the prevention of chromosomal end fusion. Also involved in modulation of transcription. Recognizes the substrate consensus sequence [ST]-Q. Phosphorylates 'Ser-139' of histone variant H2AX/H2AFX, thereby regulating DNA damage response mechanism. Phosphorylates DCLRE1C, c-Abl/ABL1, histone H1, HSPCA, c-jun/JUN, p53/TP53, PARP1, POU2F1, DHX9, SRF, XRCC1, XRCC1, XRCC4, XRCC5, XRCC6, WRN, MYC and RFA2. Can phosphorylate C1D not only in the presence of linear DNA but also in the presence of supercoiled DNA. Ability to phosphorylate TP53/p53 in the presence of supercoiled DNA is dependent on C1D
X-ray repair cross-complementing protein 5 (XRCC5, UniProt P13010), EC 3.6.4.-. Single-stranded DNA-dependent ATP-dependent helicase. Has a role in chromosome translocation. The DNA helicase II complex binds preferentially to fork-like ends of double-stranded DNA in a cell cycle-dependent manner. It works in the 3'-5' direction. Binding to DNA may be mediated by XRCC6. Involved in DNA non-homologous end joining (NHEJ) required for double-strand break repair and V(D)J recombination. The XRCC5/6 dimer acts as regulatory subunit of the DNA-dependent protein kinase complex DNA-PK by increasing the affinity of the catalytic subunit PRKDC to DNA by 100-fold. The XRCC5/6 dimer is probably involved in stabilizing broken DNA ends and bringing them together. The assembly of the DNA-PK complex to DNA ends is required for the NHEJ ligation step. In association with NAA15, the XRCC5/6 dimer binds to the osteocalcin promoter and activates osteocalcin expression. The XRCC5/6 dimer probably also acts as a 5'-deoxyribose-5-phosphate lyase (5'-dRP lyase), by catalyzing the beta-elimination of the 5' deoxyribose-5-phosphate at an abasic site near double-strand breaks. XRCC5 probably acts as the catalytic subunit of 5'-dRP activity, and allows to 'clean' the termini of abasic sites, a class of nucleotide damage commonly associated with strand breaks, before such broken ends can be joined. The XRCC5/6 dimer together with APEX1 acts as a negative regulator of transcription.
X-ray repair cross-complementing protein 6 (XRCC6, UniProt P12956), EC 3.6.4.-; 4.2.99.-. Single-stranded DNA-dependent ATP-dependent helicase. Has a role in chromosome translocation. The DNA helicase II complex binds preferentially to fork-like ends of double-stranded DNA in a cell cycle-dependent manner. It works in the 3'-5' direction. Binding to DNA may be mediated by XRCC6. Involved in DNA non-homologous end joining (NHEJ) required for double-strand break repair and V(D)J recombination. The XRCC5/6 dimer acts as regulatory subunit of the DNA-dependent protein kinase complex DNA-PK by increasing the affinity of the catalytic subunit PRKDC to DNA by 100-fold. The XRCC5/6 dimer is probably involved in stabilizing broken DNA ends and bringing them together. The assembly of the DNA-PK complex to DNA ends is required for the NHEJ ligation step. Required for osteocalcin gene expression. Probably also acts as a 5'-deoxyribose-5-phosphate lyase (5'-dRP lyase), by catalyzing the beta-elimination of the 5' deoxyribose-5-phosphate at an abasic site near double-strand breaks. 5'-dRP lyase activity allows to 'clean' the termini of abasic sites, a class of nucleotide damage commonly associated with strand breaks, before such broken ends can be joined. The XRCC5/6 dimer together with APEX1 acts as a negative regulator of transcription.